# C3C5 convertase (1)

Organism: Homo sapiens

## Subunits
Complement C3 (C3, UniProt P01024). C3 plays a central role in the activation of the complement system. Its processing by C3 convertase is the central reaction in both classical and alternative complement pathways. After activation C3b can bind covalently, via its reactive thioester, to cell surface carbohydrates or immune aggregates.
Complement factor B (CFB, UniProt P00751), EC 3.4.21.47. Factor B which is part of the alternate pathway of the complement system is cleaved by factor D into 2 fragments: Ba and Bb. Bb, a serine protease, then combines with complement factor 3b to generate the C3 or C5 convertase. It has also been implicated in proliferation and differentiation of preactivated B-lymphocytes, rapid spreading of peripheral blood monocytes, stimulation of lymphocyte blastogenesis and lysis of erythrocytes. Ba inhibits the proliferation of preactivated B-lymphocytes.

## Reactions it takes part in
Complement factor B => C3C5 convertase (1) + Complement factor B-a

## Regulation
Complement C3b activates (+) C3C5 convertase (1)
C3C5 convertase (1) activates (+) Complement C5
C3C5 convertase (1) activates (+) Complement C3